Curated chemical-gene interactions, Comparative Toxicogenomics Database
Organism: Mus musculus

The compound results in increased expression of mRNA:
- Abca1, Acadl, Acads, Acadvl, Acsbg1, Acta2, Actn1, Adamts1, Adamts5, Adamtsl4, Adgre5, Adgrg6, Adrb2, Ahnak, Ajuba, Aldh4a1, Amotl1, Amotl2, Angptl2, Anxa2, Anxa3, Arhgap18, Arpc1b, Asah1, Ass1, Atf3, Atf5, Atp6v0d2, Atp6v0e, Axl, Bag3, Bhlhe41, Btg2, Cald1, Ca2, Caskin2, Cavin1, Cbr3, Ccdc141, Ccn1, Ccnd2, Ccnd3, Ccng1, Cd151, Cd63, Cd68, Cdc42ep1, Cdkn1a, Cdkn1c, Cebpb, Cemip, Cercam, Chac1, Chst3, Ckb, Clec7a, Clic1, Cln5, Cmtm3, Cnn2, Col11a1, Col12a1, Col4a5, Col4a6, Col8a1, Cpeb1, Cpt1a, Crtap, Csf1, Csrp1, Cstb, Ctnna1, Ctsd, Ctsl, Ctsz, Cyba, Daam2, Dab2, Dcxr, Ddr2, Dennd2b, Dock1, Eci2, Eda2r, Efemp1, Egfr, Ehd2, Ehd4, Eif4ebp1, Elk3, Eln, Elovl1, Epas1, Epha2, Ephx1, Etfb, Ets1, Evc, F2r, F3, Fat1, Fbn1, Fgfr1, Fgfr3, Fkbp10, Fkbp9, Flna, Flnb, Flnc, Fn1, Frmd8, Fzd7, Gadd45a, Gdf15, Glmp, Gltp, Gng12, Gpnmb, Gpx1, Grn, Gss, Gsta4, Gstm1, Gtse1, Gxylt2, Hacd4, Hadh, Hbegf, Hmox1, Hspg2, Hyal1, Icam1, Ier3, Ifi30, Ifitm2, Igdcc4, Igfbp3, Igfbpl1, Il1rap, Inf2, Irak1, Itga3, Itga5, Itga6, Itga7, Itgav, Itgb1, Itprid2, Kank4, Kif1c, Kirrel1 (PMID 27029645)
- Klf3, Klf4, Lama5, Lamb1, Lamb2, Lamc1, Lats2, Lgals1, Lgals3, Lhfpl6, Lif, Lima1, Lipa, Litaf, Lmod1, Lpp, Lrp2, Lrp5, Lrrk1, Lrrk2, Maff, Man2b1, Man2b2, Map3k20, Mapkapk3, Mcm2, Mdk, Msn, Msrb3, Mthfd1, Mybl1, Myh9, Myl12a, Myl9, Myof, Nab2, Nacc2, Nek6, Nes, Nfkb2, Nnt, Notch1, Notch3, Npr2, Nqo1, Nrg1, Nuak2, Nup93, Ostf1, P2ry2, Palld, Parp3, Pck2, Pdgfrb, Pdlim2, Pdlim5, Phgdh, Phlda3, Phldb2, Phyh, Piezo1, Plau, Plcb3, Plekha7, Plekhg2, Plekho2, Plxnb2, Pml, Poglut3, Prkcd, Prkd1, Prnd, Prss23, Ptpn13, Ptpn14, Ptpn21, Pttg1, Ptx3, Rest, Rhbdf2, Rhoc, Rhod, Rhog, Samd4, Sardh, Scarf2, Sdc1, Serpinf1, Serpinh1, Sesn2, Sgms2, Shc1, Slc12a4, Slc12a7, Slc4a2, Slc66a3, Snx33, Sorbs3, Sorl1, Sparc, Srxn1, Ssc5d, Stk17b, Ston1, Sun2, Svil, Swap70, Syde1, Sync, Tagln, Tcirg1, Tead1, Tead2, Tent5b, Tgfb2, Tgfb3, Thbs1, Timp3, Tinagl1, Tjap1, Tln1, Tmbim1, Tnc, Tnfrsf10b, Tnfrsf12a, Tnfrsf1a, Tns1, Tns3, Tpm4, Tpp1, Ttyh2, Tubb6, Tuft1, Txnrd1, Uap1l1, Utrn, Vasn, Vcl, Vgll3, Vim, Wasf2, Wnt9a, Yif1a, Zbtb7b, Zfp36l2, Zyx (PMID 27029645)

The compound results in decreased expression of mRNA:
- Adarb2, AF357359, Anks1b, Atl1, Bcl11b, Bean1, Bnip3, Cadps, Camk4, Camta1, Cck, Ccsap, Clstn3, Cntnap4, Cplx1, Dbpht2, Dffa, Dlx1as, Dlx6os1, Dnm3, Dpp10, Eef1a2, Elavl2, Enox1, Faim2, Fbxo9, Gad1, Gad2, Galnt9, Gjd2, Glra2, Gls, Gpr22, Gpr88, Grik3, Hapln1, Hs3st2, Ipcef1, Kcna1, Kcnc2, Kcnh3, Kcnv1, Kif5a, Lgi1, Lsm11, Lzts1, Nap1l2, Napb, Narf, Neto1, Nrxn3, Nxph1, Nxph2, Pcdh19, Pcdhb9, Pcyt1b, Pgm2l1, Ppm1e, Prkcg, Rab3b, Rgs7bp, Rian, Rimkla, Rph3a, Serpini1, Shank1, Slc12a5, Slc32a1, Slc8a3, Smim10l2a, Smpd3, Spock3, Sprn, St8sia3, Sv2b, Syn1, Syt1, Tmem178, Tuba4a, Vsnl1, Xkr4, Ypel1 (PMID 27029645)

Interactions in context:
- sulforaphane inhibits the reaction [the compound results in increased expression of ABCA1 mRNA] (PMID 27029645)
- sulforaphane inhibits the reaction [the compound results in increased expression of ACTA2 mRNA] (PMID 27029645)
- sulforaphane inhibits the reaction [the compound results in increased expression of GSTA4 mRNA] (PMID 27029645)
- sulforaphane inhibits the reaction [the compound results in increased expression of GSTM1 mRNA] (PMID 27029645)
- sulforaphane inhibits the reaction [the compound results in increased expression of HMOX1 mRNA] (PMID 27029645)
- sulforaphane inhibits the reaction [the compound results in decreased expression of KCNH3 mRNA] (PMID 27029645)
- sulforaphane inhibits the reaction [the compound results in increased expression of LIMA1 mRNA] (PMID 27029645)
- sulforaphane inhibits the reaction [the compound results in increased expression of NQO1 mRNA] (PMID 27029645)

Effects on cell and tissue processes:
- the compound results in increased superoxide anion generation, in Cerebral Cortex, Neurons, Cells, Cultured (PMID 27029645)
- sulforaphane inhibits the reaction [the compound results in increased superoxide anion generation], in Cerebral Cortex, Neurons, Cells, Cultured (PMID 27029645)
- Vitamin E inhibits the reaction [the compound results in increased superoxide anion generation], in Cerebral Cortex, Neurons, Cells, Cultured (PMID 27029645)

Compound: fenamidone (MeSH C540355)
